A glycan

Properties
* Mass: 666.6
* Composition: (Fruf)3 (Glc)1

Name of this glycan: (Fruf)3 (Glc)1
KEGG glycan G03300

Cross-references
* CCSD
* GlyTouCan: G53784JZ
